Organism: Xylella fastidiosa (strain 9a5c)

Sub-pathway: L-isoleucine from 2-oxobutanoate
Step 2 of 4: Ketol-acid reductoisomerase (NADP(+)), gene ilvC (XF_1822), UniProt Q9PCF9, EC 1.1.1.86
  (2R)-2,3-dihydroxy-3-methylbutanoate + NADP(+) = (2S)-2-acetolactate + NADPH + H(+) [RHEA:22068]
  (2R,3R)-2,3-dihydroxy-3-methylpentanoate + NADP(+) = (S)-2-ethyl-2-hydroxy-3-oxobutanoate + NADPH + H(+) [RHEA:13493]
  Cofactors: Mg(2+)
  Function: Involved in the biosynthesis of branched-chain amino acids (BCAA). Catalyzes an alkyl-migration followed by a ketol-acid reduction of (S)-2-acetolactate (S2AL) to yield (R)-2,3-dihydroxy-isovalerate. In the isomerase reaction, S2AL is rearranged via a Mg-dependent methyl migration to produce 3-hydroxy-3-methyl-2-ketobutyrate (HMKB). In the reductase reaction, this 2-ketoacid undergoes a metal-dependent reduction by NADPH to yield (R)-2,3-dihydroxy-isovalerate.
  Evidence for the pathway: by sequence model
Step 3 of 4: Dihydroxy-acid dehydratase, gene ilvD (XF_0099), UniProt Q9PH47, EC 4.2.1.9
  (2R)-2,3-dihydroxy-3-methylbutanoate => 3-methyl-2-oxobutanoate + H2O [RHEA:24809]
  (2R,3R)-2,3-dihydroxy-3-methylpentanoate => (S)-3-methyl-2-oxopentanoate + H2O [RHEA:27694]
  Cofactors: [2Fe-2S] cluster, Mg(2+)
  Function: Functions in the biosynthesis of branched-chain amino acids. Catalyzes the dehydration of (2R,3R)-2,3-dihydroxy-3-methylpentanoate (2,3-dihydroxy-3-methylvalerate) into 2-oxo-3-methylpentanoate (2-oxo-3-methylvalerate) and of (2R)-2,3-dihydroxy-3-methylbutanoate (2,3-dihydroxyisovalerate) into 2-oxo-3-methylbutanoate (2-oxoisovalerate), the penultimate precursor to L-isoleucine and L-valine, respectively.
  Evidence for the pathway: by sequence model

Pathway: L-isoleucine biosynthesis (amino-acid biosynthesis) in Xylella fastidiosa (strain 9a5c).
